References for The Nuclear Pore Complex (NPC) Family (TC 1.I.1)
============================================================

Akey, C.W., I. Echeverria, C. Ouch, I. Nudelman, Y. Shi, J. Wang, B.T. Chait, A. Sali, J. Fernandez-Martinez, and M.P. Rout. (2023). Implications of a multiscale structure of the yeast nuclear pore complex. Mol. Cell 83: 3283-3302.e5.
Alber, F., S. Dokudovskaya, L.M. Veenhoff, W. Zhang, J. Kipper, D. Devos, A. Suprapto, O. Karni-Schmidt, R. Williams, B.T. Chait, A. Sali, and M.P. Rout. (2007). The molecular architecture of the nuclear pore complex. Nature 450: 695-701.
Antonin, W., C. Franz, U. Haselmann, C. Antony, and I.W. Mattaj. (2005). The integral membrane nucleoporin pom121 functionally links nuclear pore complex assembly and nuclear envelope formation. Mol. Cell 17: 83-92.
Batsios, P., R. Gräf, M.P. Koonce, D.A. Larochelle, and I. Meyer. (2019). Nuclear envelope organization in Dictyostelium discoideum. Int J Dev Biol 63: 509-519.
Beck, M. and E. Hurt. (2017). The nuclear pore complex: understanding its function through structural insight. Nat Rev Mol. Cell Biol. 18: 73-89.
Behrens, R.T. and N.M. Sherer. (2023). Retroviral hijacking of host transport pathways for genome nuclear export. mBio 14: e0007023.
Bilokapic, S. and T.U. Schwartz. (2012). 3D ultrastructure of the nuclear pore complex. Curr. Opin. Cell Biol. 24: 86-91.
Bindra, D. and R.K. Mishra. (2021). In Pursuit of Distinctiveness: Transmembrane Nucleoporins and Their Disease Associations. Front Oncol 11: 784319.
Blasius, T.L., D. Takao, and K.J. Verhey. (2019). NPHP proteins are binding partners of nucleoporins at the base of the primary cilium. PLoS One 14: e0222924.
Bley, C.J., S. Nie, G.W. Mobbs, S. Petrovic, A.T. Gres, X. Liu, S. Mukherjee, S. Harvey, F.M. Huber, D.H. Lin, B. Brown, A.W. Tang, E.J. Rundlet, A.R. Correia, S. Chen, S.G. Regmi, T.A. Stevens, C.A. Jette, M. Dasso, A. Patke, A.F. Palazzo, A.A. Kossiakoff, and A. Hoelz. (2022). Architecture of the cytoplasmic face of the nuclear pore. Science 376: eabm9129.
Brickner, J.H. (2023). The nuclear pore complex as a platform for epigenetic regulation. J. Cell Biol. 222:.
Brohawn, S.G., J.R. Partridge, J.R. Whittle, and T.U. Schwartz. (2009). The nuclear pore complex has entered the atomic age. Structure 17: 1156-1168.
Brown, J.T., A.J. Haraczy, C.M. Wilhelm, and K.D. Belanger. (2021). Characterization of nuclear pore complex targeting domains in Pom152 in Saccharomyces cerevisiae. Biol Open 10:.
Chandra, S., P.J. Mannino, D.J. Thaller, N.R. Ader, M.C. King, T.J. Melia, and C.P. Lusk. (2021). Atg39 selectively captures inner nuclear membrane into lumenal vesicles for delivery to the autophagosome. J. Cell Biol. 220:.
Chug, H., S. Trakhanov, B.B. Hülsmann, T. Pleiner, and D. Görlich. (2015). Crystal structure of the metazoan Nup62•Nup58•Nup54 nucleoporin complex. Science 350: 106-110.
Collins, P.P., R.C. Broad, K. Yogeeswaran, A. Varsani, A.M. Poole, and D.A. Collings. (2023). Characterisation of the trans-membrane nucleoporins GP210 and NDC1 in Arabidopsis thaliana. Plant Sci 332: 111719. [Epub: Ahead of Print]
Coyne, A.N., B.L. Zaepfel, L. Hayes, B. Fitchman, Y. Salzberg, E.C. Luo, K. Bowen, H. Trost, S. Aigner, F. Rigo, G.W. Yeo, A. Harel, C.N. Svendsen, D. Sareen, and J.D. Rothstein. (2020). GC Repeat RNA Initiates a POM121-Mediated Reduction in Specific Nucleoporins in C9orf72 ALS/FTD. Neuron. [Epub: Ahead of Print]
Danilov, L.G., X.V. Sukhanova, T.M. Rogoza, E.Y. Antonova, N.P. Trubitsina, G.A. Zhouravleva, and S.A. Bondarev. (2023). Identification of New FG-Repeat Nucleoporins with Amyloid Properties. Int J Mol Sci 24:.
Donnaloja, F., E. Jacchetti, M. Soncini, and M.T. Raimondi. (2019). Mechanosensing at the Nuclear Envelope by Nuclear Pore Complex Stretch Activation and Its Effect in Physiology and Pathology. Front Physiol 10: 896.
Fare, C.M. and J.D. Rothstein. (2024). Nuclear pore dysfunction and disease: a complex opportunity. Nucleus 15: 2314297.
García-González, A., E. Jacchetti, R. Marotta, M. Tunesi, J.F. Rodríguez Matas, and M.T. Raimondi. (2018). The Effect of Cell Morphology on the Permeability of the Nuclear Envelope to Diffusive Factors. Front Physiol 9: 925.
Görlich, D. and U. Kutay. (1999). Transport between the cell nucleus and the cytoplasm. Annu. Rev. Cell Dev. Biol. 15: 607-660.
Gudise, S., R.A. Figueroa, R. Lindberg, V. Larsson, and E. Hallberg. (2011). Samp1 is functionally associated with the LINC complex and A-type lamina networks. J Cell Sci 124: 2077-2085.
Guo, J., X. Liu, C. Wu, J. Hu, K. Peng, L. Wu, S. Xiong, and C. Dong. (2018). The transmembrane nucleoporin Pom121 ensures efficient HIV-1 pre-integration complex nuclear import. Virology 521: 169-174.
Hamed, M. and W. Antonin. (2021). Dunking into the Lipid Bilayer: How Direct Membrane Binding of Nucleoporins Can Contribute to Nuclear Pore Complex Structure and Assembly. Cells 10:.
Hatch, E.M. and M.W. Hetzer. (2012). RNP Export by Nuclear Envelope Budding. Cell 149: 733-735.
Hsia, K.C., P. Stavropoulos, G. Blobel, and A. Hoelz. (2007). Architecture of a coat for the nuclear pore membrane. Cell 131: 1313-1326.
Hülsmann, B.B., A.A. Labokha, and D. Görlich. (2012). The permeability of reconstituted nuclear pores provides direct evidence for the selective phase model. Cell 150: 738-751.
Iwamoto, M., C. Mori, T. Kojidani, F. Bunai, T. Hori, T. Fukagawa, Y. Hiraoka, and T. Haraguchi. (2009). Two distinct repeat sequences of Nup98 nucleoporins characterize dual nuclei in the binucleated ciliate tetrahymena. Curr. Biol. 19: 843-847.
Iwamoto, M., H. Osakada, C. Mori, Y. Fukuda, K. Nagao, C. Obuse, Y. Hiraoka, and T. Haraguchi. (2017). Compositionally distinct nuclear pore complexes of functionally distinct dimorphic nuclei in ciliate Tetrahymena. J Cell Sci. [Epub: Ahead of Print]
Iwamoto, M., T. Koujin, H. Osakada, C. Mori, T. Kojidani, A. Matsuda, H. Asakawa, Y. Hiraoka, and T. Haraguchi. (2015). Biased assembly of the nuclear pore complex is required for somatic and germline nuclear differentiation in Tetrahymena. J Cell Sci 128: 1812-1823.
Jahed, Z., M. Soheilypour, M. Peyro, and M.R. Mofrad. (2016). The LINC and NPC relationship - it''s complicated! J Cell Sci. [Epub: Ahead of Print]
Kaffman, A., N.M. Rank, E.M. O'Neill, L.S. Huang, and E.K. O'Shea. (1998). The receptor Msn5 exports the phosphorylated transcription factor Pho4 out of the nucleus. Nature 396: 482-486.
King, M.C., C.P. Lusk, and G. Blobel. (2006). Karyopherin-mediated import of integral inner nuclear membrane proteins. Nature 442: 1003-1007.
Kitao, S., A. Segref, J. Kast, M. Wilm, I.W. Mattaj, and M. Ohno. (2008). A compartmentalized phosphorylation/dephosphorylation system that regulates U snRNA export from the nucleus. Mol. Cell Biol. 28: 487-497.
Kong, Y., Y. Zhang, H. Wang, W. Kan, H. Guo, Y. Liu, Y. Zang, and J. Li. (2021). Inner nuclear membrane protein TMEM201 promotes breast cancer metastasis by positive regulating TGFβ signaling. Oncogene. [Epub: Ahead of Print]
Laba, J.K., A. Steen, P. Popken, A. Chernova, B. Poolman, and L.M. Veenhoff. (2015). Active Nuclear Import of Membrane Proteins Revisited. Cells 4: 653-673.
Lau, C.K., V.A. Delmar, and D.J. Forbes. (2006). Topology of yeast Ndc1p: predictions for the human NDC1/NET3 homologue. Anat Rec A Discov Mol. Cell Evol Biol 288: 681-694.
Li, J., B. Zhang, Z. Feng, D. An, Z. Zhou, C. Wan, Y. Hu, Y. Sun, Y. Wang, X. Liu, W. Wei, X. Yang, J. Meng, M. Che, Y. Sheng, B. Wu, L. Wen, F. Huang, Y. Li, and K. Yang. (2024). Stabilization of KPNB1 by deubiquitinase USP7 promotes glioblastoma progression through the YBX1-NLGN3 axis. J Exp Clin Cancer Res 43: 28.
Li, Y., W. Luo, and W. Yang. (2018). Nuclear Transport and Accumulation of Smad Proteins Studied by Single-Molecule Microscopy. Biophys. J. 114: 2243-2251.
Lin, D.H., T. Stuwe, S. Schilbach, E.J. Rundlet, T. Perriches, G. Mobbs, Y. Fan, K. Thierbach, F.M. Huber, L.N. Collins, A.M. Davenport, Y.E. Jeon, and A. Hoelz. (2016). Architecture of the symmetric core of the nuclear pore. Science 352: aaf1015.
Lo, K.Y. and A.W. Johnson. (2009). Reengineering ribosome export. Mol. Biol. Cell 20: 1545-1554.
Lu, M., J. Zak, S. Chen, L. Sanchez-Pulido, D.T. Severson, J. Endicott, C.P. Ponting, C.J. Schofield, and X. Lu. (2014). A Code for RanGDP Binding in Ankyrin Repeats Defines a Nuclear Import Pathway. Cell 157: 1130-1145.
Lupberger, J., M.B. Zeisel, F. Xiao, C. Thumann, I. Fofana, L. Zona, C. Davis, C.J. Mee, M. Turek, S. Gorke, C. Royer, B. Fischer, M.N. Zahid, D. Lavillette, J. Fresquet, F.L. Cosset, S.M. Rothenberg, T. Pietschmann, A.H. Patel, P. Pessaux, M. Doffoël, W. Raffelsberger, O. Poch, J.A. McKeating, L. Brino, and T.F. Baumert. (2011). EGFR and EphA2 are host factors for hepatitis C virus entry and possible targets for antiviral therapy. Nat. Med. 17: 589-595.
Macara, I.G. (2001). Transport into and out of the nucleus. Microbiol. Mol. Biol. Rev. 65: 570-94, table of contents.
Madrid, A.S., J. Mancuso, W.Z. Cande, and K. Weis. (2006). The role of the integral membrane nucleoporins Ndc1p and Pom152p in nuclear pore complex assembly and function. J. Cell Biol. 173: 361-371.
Malone, C.D., K.A. Falkowska, A.Y. Li, S.E. Galanti, R.C. Kanuru, E.G. LaMont, K.C. Mazzarella, A.J. Micev, M.M. Osman, N.K. Piotrowski, J.W. Suszko, A.C. Timm, M.M. Xu, L. Liu, and D.L. Chalker. (2008). Nucleus-specific importin alpha proteins and nucleoporins regulate protein import and nuclear division in the binucleate Tetrahymena thermophila. Eukaryot. Cell. 7: 1487-1499.
McQuarrie, D.W.J., A.M. Read, F.H.S. Stephens, A. Civetta, and M. Soller. (2023). Indel driven rapid evolution of core nuclear pore protein gene promoters. Sci Rep 13: 8035.
Meinema, A.C., J.K. Laba, R.A. Hapsari, R. Otten, F.A. Mulder, A. Kralt, G. van den Bogaart, C.P. Lusk, B. Poolman, and L.M. Veenhoff. (2011). Long unfolded linkers facilitate membrane protein import through the nuclear pore complex. Science 333: 90-93.
Mingot, J.M., M.T. Bohnsack, U. Jäkle, and D. Görlich. (2004). Exportin 7 defines a novel general nuclear export pathway. EMBO. J. 23: 3227-3236.
Mosalaganti, S., A. Obarska-Kosinska, M. Siggel, R. Taniguchi, B. Turoňová, C.E. Zimmerli, K. Buczak, F.H. Schmidt, E. Margiotta, M.T. Mackmull, W.J.H. Hagen, G. Hummer, J. Kosinski, and M. Beck. (2022). AI-based structure prediction empowers integrative structural analysis of human nuclear pores. Science 376: eabm9506.
Mudumbi, K.C., E.C. Schirmer, and W. Yang. (2016). Single-point single-molecule FRAP distinguishes inner and outer nuclear membrane protein distribution. Nat Commun 7: 12562.
Mudumbi, K.C., R. Czapiewski, A. Ruba, S.L. Junod, Y. Li, W. Luo, C. Ngo, V. Ospina, E.C. Schirmer, and W. Yang. (2020). Nucleoplasmic signals promote directed transmembrane protein import simultaneously via multiple channels of nuclear pores. Nat Commun 11: 2184.
Neumann, N., D. Lundin, and A.M. Poole. (2010). Comparative genomic evidence for a complete nuclear pore complex in the last eukaryotic common ancestor. PLoS One 5: e13241.
Nigg, E.A. (1997). Nucleocytoplasmic transport: signals, mechanisms and regulation. Nature 386: 779-787.
Oguro, A. and S. Imaoka. (2019). Thioredoxin-related transmembrane protein 2 (TMX2) regulates the Ran protein gradient and importin-β-dependent nuclear cargo transport. Sci Rep 9: 15296.
Ohba, T., E.C. Schirmer, T. Nishimoto, and L. Gerace. (2004). Energy- and temperature-dependent transport of integral proteins to the inner nuclear membrane via the nuclear pore. J. Cell Biol. 167: 1051-1062.
Panté, N. and U. Aebi. (1996). Molecular dissection of the nuclear pore complex. Crit. Rev. Biochem. Mol. Biol. 31: 153-199.
Petrovic, S., D. Samanta, T. Perriches, C.J. Bley, K. Thierbach, B. Brown, S. Nie, G.W. Mobbs, T.A. Stevens, X. Liu, G.P. Tomaleri, L. Schaus, and A. Hoelz. (2022). Architecture of the linker-scaffold in the nuclear pore. Science 376: eabm9798.
Radhakrishnan, K., M. Luu, J. Iaria, J.M. Sutherland, E.A. McLaughlin, H.J. Zhu, and K.L. Loveland. (2023). Activin and BMP Signalling in Human Testicular Cancer Cell Lines, and a Role for the Nucleocytoplasmic Transport Protein Importin-5 in Their Crosstalk. Cells 12:.
Rampello, A.J., E. Laudermilch, N. Vishnoi, S.M. Prophet, L. Shao, C. Zhao, C.P. Lusk, and C. Schlieker. (2020). Torsin ATPase deficiency leads to defects in nuclear pore biogenesis and sequestration of MLF2. J. Cell Biol. 219:.
Resendes, K.K., B.A. Rasala, and D.J. Forbes. (2008). Centrin 2 localizes to the vertebrate nuclear pore and plays a role in mRNA and protein export. Mol. Cell Biol. 28: 1755-1769.
Rothballer A. and Kutay U. (2013). Poring over pores: nuclear pore complex insertion into the nuclear envelope. Trends Biochem Sci. 38(6):292-301.
Rothballer, A., T.U. Schwartz, and U. Kutay. (2013). LINCing complex functions at the nuclear envelope: what the molecular architecture of the LINC complex can reveal about its function. Nucleus 4: 29-36.
Rothstein, J.D., C. Warlick, and A.N. Coyne. (2023). Highly variable molecular signatures of TDP-43 loss of function are associated with nuclear pore complex injury in a population study of sporadic ALS patient iPSNs. bioRxiv.
Rush, C., Z. Jiang, M. Tingey, F. Feng, and W. Yang. (2023). Unveiling the complexity: assessing models describing the structure and function of the nuclear pore complex. Front Cell Dev Biol 11: 1245939.
Schaller, T., L. Bulli, D. Pollpeter, G. Betancor, J. Kutzner, L. Apolonia, N. Herold, R. Burk, and M.H. Malim. (2017). Effects of the inner nuclear membrane proteins SUN1/UNC-84A and SUN2/UNC-84B on the early steps of HIV-1 infection. J. Virol. [Epub: Ahead of Print]
Shelton, S.N., S.E. Smith, J.R. Unruh, and S.L. Jaspersen. (2021). A distinct inner nuclear membrane proteome in Saccharomyces cerevisiae gametes. G3 (Bethesda) 11:.
Smits, D.J., J. Dekker, H. Douben, R. Schot, H. Magee, S. Bakhtiari, K. Koehler, A. Huebner, M. Schuelke, H. Darvish, S. Vosoogh, A. Tafakhori, M. Jameie, E. Taghiabadi, Y. Wilson, M. Shah, M.A. van Slegtenhorst, E.G. Medici-van den Herik, T.J. van Ham, M.C. Kruer, and G.M.S. Mancini. (2024). Biallelic NDC1 variants that interfere with ALADIN binding are associated with neuropathy and triple A-like syndrome. HGG Adv 5: 100327.
Speese, S.D., J. Ashley, V. Jokhi, J. Nunnari, R. Barria, Y. Li, B. Ataman, A. Koon, Y.T. Chang, Q. Li, M.J. Moore, and V. Budnik. (2012). Nuclear Envelope Budding Enables Large Ribonucleoprotein Particle Export during Synaptic Wnt Signaling. Cell 149: 832-846.
Stoffler, D., B. Fahrenkrog, and U. Aebi. (1999). The nuclear pore complex: from molecular architecture to functional dynamics. Curr. Opin. Cell Biol. 11: 391-401.
Stuwe, T., A.R. Correia, D.H. Lin, M. Paduch, V.T. Lu, A.A. Kossiakoff, and A. Hoelz. (2015). Nuclear pores. Architecture of the nuclear pore complex coat. Science 347: 1148-1152.
Stuwe, T., C.J. Bley, K. Thierbach, S. Petrovic, S. Schilbach, D.J. Mayo, T. Perriches, E.J. Rundlet, Y.E. Jeon, L.N. Collins, F.M. Huber, D.H. Lin, M. Paduch, A. Koide, V. Lu, J. Fischer, E. Hurt, S. Koide, A.A. Kossiakoff, and A. Hoelz. (2015). Architecture of the fungal nuclear pore inner ring complex. Science 350: 56-64.
Sump, B. and J. Brickner. (2022). Establishment and inheritance of epigenetic transcriptional memory. Front Mol Biosci 9: 977653.
Talcott, B. and M.S. Moore. (1999). Getting across the nuclear pore complex. Trends Cell Biol. 9: 312-318.
Terry, L.J. and S.R. Wente. (2007). Nuclear mRNA export requires specific FG nucleoporins for translocation through the nuclear pore complex. J. Cell Biol. 178: 1121-1132.
Terry, L.J. and S.R. Wente. (2009). Flexible gates: dynamic topologies and functions for FG nucleoporins in nucleocytoplasmic transport. Eukaryot. Cell. 8: 1814-1827.
Tran, E.J. and S.R. Wente. (2006). Dynamic nuclear pore complexes: life on the edge. Cell 125: 1041-1053.
Varberg, J.M., J.M. Gardner, S. McCroskey, S. Saravanan, W.D. Bradford, and S.L. Jaspersen. (2020). High-Throughput Identification of Nuclear Envelope Protein Interactions in Using an Arrayed Membrane Yeast-Two Hybrid Library. G3 (Bethesda) 10: 4649-4663.
Vogel, O.A., J.K. Forwood, D.W. Leung, G.K. Amarasinghe, and C.F. Basler. (2023). Viral Targeting of Importin Alpha-Mediated Nuclear Import to Block Innate Immunity. Cells 13:.
Wang, S.M., H.E. Wu, Y. Yasui, M. Geva, M. Hayden, T. Maurice, M. Cozzolino, and T.P. Su. (2022). Nucleoporin POM121 signals TFEB-mediated autophagy via activation of SIGMAR1/sigma-1 receptor chaperone by pridopidine. Autophagy 1-26. [Epub: Ahead of Print]
Wu, A., L. Yang, X. Yan, Y. Lai, L. Chen, S. Tang, M. Zhou, C. Shi, Y. Chen, L. Sheng, Q. Mu, and G. Ouyang. (2025). High NUP210 mRNA expression and its role in prognosis of acute myeloid leukemia. Clin Exp Med 25: 261.
Wu, K.P., Z.J. Yan, X.X. Zhuang, J.L. Hua, M.X. Li, K. Huang, and Y.X. Qi. (2025). Dynamic structure and function of nuclear pore protein complex: Potential roles of lipid and lamins regulated nuclear membrane curvature. Int J Biol Macromol 313: 144104.
Yang, Y., L. Guo, L. Chen, B. Gong, D. Jia, and Q. Sun. (2023). Nuclear transport proteins: structure, function, and disease relevance. Signal Transduct Target Ther 8: 425.
Yao, W., D. Roser, A. Köhler, B. Bradatsch, J. Bassler, and E. Hurt. (2007). Nuclear export of ribosomal 60S subunits by the general mRNA export receptor Mex67-Mtr2. Mol. Cell 26: 51-62.
Ye, S., C. Liufu, C. Yin, T. Zhu, J. He, Y. Tian, Y. Wang, and B. Shi. (2025). MiR-20a-5p Inhibits Bladder Cancer Proliferation and Migration by Targeting KPNA2. J Cell Mol Med 29: e70785.
Yu, M., M. Heidari, S. Mikhaleva, P.S. Tan, S. Mingu, H. Ruan, C.D. Reinkemeier, A. Obarska-Kosinska, M. Siggel, M. Beck, G. Hummer, and E.A. Lemke. (2023). Visualizing the disordered nuclear transport machinery in situ. Nature 617: 162-169.
Yu, Y., M.S. Farooq, S. Eberhart Meessen, Y. Jiang, D. Kato, T. Zhan, C. Weiss, R. Seger, W. Kang, X. Zhang, J. Yu, M.P.A. Ebert, and E. Burgermeister. (2024). Nuclear pore protein POM121 regulates subcellular localization and transcriptional activity of PPARγ. Cell Death Dis 15: 7.
Zhang, W., A. Neuner, D. Rüthnick, T. Sachsenheimer, C. Lüchtenborg, B. Brügger, and E. Schiebel. (2018). Brr6 and Brl1 locate to nuclear pore complex assembly sites to promote their biogenesis. J. Cell Biol. [Epub: Ahead of Print]
Zheng, T. and A. Zilman. (2024). Kinetic cooperativity resolves bidirectional clogging within the nuclear pore complex. Biophys. J. 123: 1085-1097.
Zimmerli, C.E., M. Allegretti, V. Rantos, S.K. Goetz, A. Obarska-Kosinska, I. Zagoriy, A. Halavatyi, G. Hummer, J. Mahamid, J. Kosinski, and M. Beck. (2021). Nuclear pores dilate and constrict in cellulo. Science 374: eabd9776.